Decreased, Apoptosis (Epithelial Cells) leads to Alterations, Cellular proliferation / hyperplasia
Key event relationship 2914, AOP-Wiki
Upstream event: Decreased, Apoptosis (Epithelial Cells)
Downstream event: Alterations, Cellular proliferation / hyperplasia

Part of:
- Androgen receptor activation leading to prostate cancer (AOP 495)